Kinetic measurements of one enzymatic reaction
Homo sapiens: alcohol dehydrogenase (EC 1.1.1.1), ADH4 (P08319). Source: The specificity of alcohol dehydrogenase with cis-retinoids. Activity with 11-cis-retinol and localization in retina (PMID 15096205).
  - forward direction; recombinant; pH 7.5, 25 °C; concentration(NAD+) 0.0024 M, kcat/Km(13-cis-Retinol) 483.3 ± 50 M^-1 s^-1, kcat 0.01267 ± 0.0003333 s^-1, Km(13-cis-Retinol) 2.6e-05 ± 3e-06 M, concentration(13-cis-Retinol) 2.6e-06 to 0.00026 M
  - reverse direction; recombinant; pH 7.5, 25 °C; kcat/Km(13-cis-Retinal) 7333 ± 1917 M^-1 s^-1, concentration(NADH) 0.001 M, concentration(13-cis-Retinal) 2.5e-06 to 0.00025 M, Km(13-cis-Retinal) 2.5e-05 ± 6e-06 M, kcat 0.1833 ± 0.01667 s^-1
  - reverse direction

Reaction: NAD+ + 13-cis-Retinol <-> NADH + H+ + 13-cis-Retinal (SABIO-RK)
MetaNetX Reaction: MNXR146258
Rhea Reaction: 42056
MetaCyc Reaction: RXN-12577